Ortholog: stabilin-2
KEGG ortholog K19013
Symbol: STAB2, HARE

[Pathways]
- Efferocytosis (map04148)

[Functional classification]
- KEGG Orthology (KO) > Brite Hierarchies > Protein families: signaling and cellular processes > Glycosaminoglycan binding proteins
- Glycosaminoglycan binding proteins > Hyaluronan > Cell surface receptors

[Genes in model organisms]
- Homo sapiens (human): STAB2
- Mus musculus (house mouse): Stab2
- Rattus norvegicus (rat): Stab2
- Danio rerio (zebrafish): stab2

[Cross-references]
- GO: 0005540

[References]
- Politz O et al. Stabilin-1 and -2 constitute a novel family of fasciclin-like hyaluronan receptor homologues. Biochem J 362:155-64 (2002) PMID:11829752
